EC 2.3.1.5: arylamine N-acetyltransferase (BRENDA) (part 8 of 10)
Reaction: acetyl-CoA + an arylamine = CoA + an N-acetylarylamine

Teixeira, R.L.; Miranda, A.B.; Pacheco, A.G.; Lopes, M.Q.; Fonseca-Costa, J.; Rabahi, M.F.; Melo, H.M.; Kritski, A.L.; Mello, F.C.; Suffys, P.N.; Santos, A.R. Genetic profile of the arylamine N-acetyltransferase 2 coding gene among individuals from two different regions of Brazil (2007), Mutat. Res., 624, 31-40.
Organisms: Homo sapiens
Source tissue: blood
Variants: E203D (609T, single nucleotide polymorphism, point mutation in the arylamine N-acetyltransferase 2 gene, effect missense); G286E (857A, single nucleotide polymorphism, point mutation in the arylamine N-acetyltransferase 2 gene, effect missense); I114T (341C, single nucleotide polymorphism, point mutation in the arylamine N-acetyltransferase 2 gene, effect missense); K268R (803G, single nucleotide polymorphism, point mutation in the arylamine N-acetyltransferase 2 gene, effect missense); L135V (403G, single nucleotide polymorphism, point mutation in the arylamine N-acetyltransferase 2 gene, effect missense); L24I (70A, single nucleotide polymorphism, point mutation in the arylamine N-acetyltransferase 2 gene, effect missense); 282T, single nucleotide polymorphism, point mutation in the arylamine N-acetyltransferase 2 gene, effect silent, amino acid change none; 345T, single nucleotide polymorphism, point mutation in the arylamine N-acetyltransferase 2 gene, effect silent, amino acid change none; 481T, single nucleotide polymorphism, point mutation in the arylamine N-acetyltransferase 2 gene, effect silent, amino acid change none; P228L (683T, single nucleotide polymorphism, point mutation in the arylamine N-acetyltransferase 2 gene, effect missense); R197Q (590A, single nucleotide polymorphism, point mutation in the arylamine N-acetyltransferase 2 gene, effect missense); R64Q (191A, single nucleotide polymorphism, point mutation in the arylamine N-acetyltransferase 2 gene, effect missense); V280M (838A, single nucleotide polymorphism, point mutation in the arylamine N-acetyltransferase 2 gene, effect missense)
Application: medicine (genetic profile of the NAT2 gene in individuals from two different regions of Brazil: Rio de Janeiro and Goi´as States is examined in 404 individuals: 13 previously described SNPs are detected in these Brazilian populations, from which seven are the most frequent in other populations. Upon allele and genotype analysis, the most frequent NAT2 alleles are respectively NAT2*5B (33%), NAT2*6A (26%) and NAT2*4 (20%) being NAT2*5/*5 the more prevalent genotype (31.7%). Results demonstrate the predominance in the studied Brazilian groups of NAT2 alleles associated with slow over the fast and intermediate acetylator genotypes. Additionally, in Rio de Janeiro, a significantly higher frequency of intermediate acetylation status is found when compared to Goi´as (42.5% versus 25%),demonstrating that different regions of a country with a population characterized by a multi-ethnic ancestry may present a large degree of variability in NAT2 allelic frequencies); medicine (the evaluation of the NAT2 gene in Brazilians subjects demonstrated a considerable prevalence of slow acetylatots and established a basis for further investigations)
Names used: arylamine N-acetyltransferase 2; NAT2

Oda, Y.; Watanabe, T.; Terao, Y.; Nukaya, H.; Wakabayashi, K. Genotoxic activation of 2-phenylbenzotriazole-type compounds by human cytochrome P4501A1 and N-acetyltransferase expressed in Salmonella typhimurium umu strains (2008), Mutat. Res., 654, 52-57.
Organisms: Homo sapiens
Variants: genotoxic activation of PBTA derivatives using Salmonella typhimurium NM6001 (human NAT1-expressing strain), Salmonella typhimurium NM6002 (human NAT2-expressing strain), and Salmonella typhimurium NM6000 (O-acetyltransferase-deficient parent strain) in the presence of S9 mix is determined. PBTA-4 shows almost similar sensitivity in the NAT1-expressing strain and the NAT2-expressing strain, although NAT2-expressing strain exhibits relatively higher sensitivity to PBTA-6, PBTA-7, and PBTA-8 than NAT1-expressing strain. The NM6000 strain is not found to be sensitive to all of these chemicals The results support the view that O-acetylation by human NAT1 and NAT2 enzymes is involved in the genotoxic activation of PBTA compounds
Cloning: over-expressed in Salmonella typhimurium umu strain
Application: molecular biology (results demonstrate that human P4501A1 and NATs (NAT1 and NAT2) contribute significantly to the activation of PBTA-type compounds to genotoxic metabolites that induce umuC gene expression in Salmonella typhimurium tester strains)
Names used: arylamine N-acetyltransferase 1; arylamine N-acetyltransferase 2; NAT1; NAT2

Kim, S.J.; Kang, H.S.; Chang, H.L.; Jung, Y.C.; Sim, H.B.; Lee, K.S.; Ro, J.; Lee, E.S. Promoter hypomethylation of the N-acetyltransferase 1 gene in breast cancer (2008), Oncol. Rep., 19, 663-668.
Organisms: Homo sapiens
Source tissue: breast cancer cell (methylation status and the transcriptional activity of NAT1 in breast cancer tissues: methylation of NAT1 gene is identified in 39 of the breast carcinomas (54.2%), 23 normal (76.7%) and 25 benign breast tissue samples (80.6%). Breast cancer tissues show significantly lower methylation rates of the NAT1 promoters than the normal and benign tissues. Cancer tissues show lower methylation density rates than normal and benign breast tissues. Tissues that show aberrant methylation of NAT1 show significantly less mRNA expression compared with the unmethylated cases. 20 cancers from the methylated group show positive staining for the estrogen receptor (ER) (51.3%), while 72.7% from the unmethylated group stain positive)
Application: medicine (results show that DNA hypomethylation in the NAT1 gene is present in cancerous breast tissues thus indicating that this type of methylation may significantly influence the transcriptional activation of the gene. Therefore, hypomethylation of the NAT1 gene plays a significant role in breast carcinogenesis)
Names used: arylamine N-acetyltransferase 1; NAT1

Fakis, G.; Boukouvala, S.; Kawamura, A.; Kennedy, S. Description of a novel polymorphic gene encoding for arylamine N-acetyltransferase in the rhesus macaque (Macaca mulatta), a model animal for endometriosis (2007), Pharmacogenet. Genomics, 17, 181-188.
Organisms: Macaca mulatta
Protein: NAT2 (Q7YRG5) (NAT2 (Q7YRG5): polymorphic allele Nat2*1; NAT2 (Q7YRG5): polymorphic allele Nat2*2)
Substrates and products: acetyl-CoA + 4-aminobenzoic acid -> CoA + N-acetyl-4-aminobenzoic acid; acetyl-CoA + 5-aminosalicylate -> CoA + 5-acetylamino-2-hydroxybenzoate; acetyl-CoA + 5-aminosalicylate -> CoA + N-acetyl-5-aminosalicylate; acetyl-CoA + 5-aminosalicylate -> ?; acetyl-CoA + p-aminobenzoic acid -> CoA + N-acetyl-p-aminobenzoic acid (poor activity); acetyl-CoA + p-aminobenzoic acid -> ?; acetyl-CoA + p-anisidine -> ?; acetyl-CoA + p-anisidine -> CoA + p-methoxyacetanilide; acetyl-CoA + p-anisidine -> CoA + N-acetylanisidine; acetyl-CoA + procainamide -> CoA + N-acetylprocainamide; acetyl-CoA + procainamide -> ?; acetyl-CoA + procainamide -> CoA + N-acetyl-2-procainamide (lower activity); acetyl-CoA + sulfamethazine -> ?; acetyl-CoA + sulphamethazine -> CoA + N-acetylsulphamethazine; sulphamethazine + acetyl-CoA -> N-[4-[(4,6-dimethylpyrimidin-2-yl)sulfamoyl]phenyl]acetamide
Specific activity: specific activities of various substrates (pmol/min/luminescence unit): 183 (p-anisidine), 4 (procainamide), 3 (sulphamethazine), 11 (5-aminosalicylate), 3 (p-aminobenzoic acid); specific activities of various substrates (pmol/min/luminescence unit): 197 (p-anisidine), 18 (procainamide), 12 (sulphamethazine), 2 (5-aminosalicylate), 0 (p-aminobenzoic acid)
Source tissue: blood
Variants: C624T (synonymous polymorphism); G691A (nonsynonymous polymorphism, causing a V231I substitution); recombinant (MACMU)NAT2 protein (analysed for the ability to acetylate NAT substrates and bind anti-NAT antibodies); V231I (polymorphic allele Nat2*2 found in rhesus macaque, differentiated by one nonsynonymous G691A polymorphism, resulting in a Val231Ile substitution. Mutant shows differences in activity with most substrates (pmol/min/luminescence unit): 183 (p-anisidine), 4 (procainamide), 3 (sulphamethazine), 11 (5-aminosalicylate), 3 (p-aminobenzoic acid))
pH optimum: 7.4 (assay at)
Temperature optimum: 37 °C (assay at)
Cloning: expressed in CHO cells; expressed in Escherichia coli and in CHO cells; for expression in mammalian cells
Application: medicine (a polymorphic homologue of human NAT2 is characterized in the rhesus macaque, to facilitate investigations of the postulated involvement of this isoenzyme in the toxicogenetics of endometriosis); medicine (to better understand the possible relationship between the NAT2 gene and endometriosis, its homologue in the resus macaque is characterized)
Names used: arylamine N-acetyltransferase; arylamine N-acetyltransferase 2; NAT2; NAT2*1 (polymorphic allele Nat2*1, differentiated by one synonymous C624T polymorphism); NAT2*2 (polymorphic allele Nat2*2, differentiated by one nonsynonymous G691A polymorphism, resulting in a Val231Ile substitution); rhesus NAT2

Hein, D.W.; Boukouvala, S.; Grant, D.M.; Minchin, R.F.; Sim, E. Changes in consensus arylamine N-acetyltransferase gene nomenclature (2008), Pharmacogenet. Genomics, 18, 367-368.
Organisms: Gallus gallus, Homo sapiens, Mus musculus, Oryctolagus cuniculus, Rattus norvegicus, Mesocricetus auratus
Protein: Syrian hamster [Mesocricetus auratus]
Application: medicine (consensus gene nomenclature is necessary to report and interpret the results of human epidemiological studies, as well as to perform meta analysis and, or compare the results of different studies) [Gallus gallus, Mus musculus, Homo sapiens, Rattus norvegicus, Oryctolagus cuniculus, Mesocricetus auratus]
Names used: arylamine N-acetyltransferase [Gallus gallus, Mus musculus, Homo sapiens, Rattus norvegicus, Oryctolagus cuniculus, Mesocricetus auratus]; NAT [Gallus gallus, Mus musculus, Homo sapiens, Rattus norvegicus, Oryctolagus cuniculus, Mesocricetus auratus]

Buranrat, B.; Prawan, A.; Sripa, B.; Kukongviriyapan, V. Inflammatory cytokines suppress arylamine N-acetyltransferase 1 in cholangiocarcinoma cells (2007), World J. Gastroenterol., 13, 6219-6225.
Organisms: Homo sapiens
Substrates and products: acetyl-CoA + p-aminobenzoic acid -> CoA + N-acetyl-4-aminobenzoic acid; acetyl-CoA + p-aminobenzoic acid -> CoA + N-acetyl-4-aminobenzoic acid (activity assay)
Inhibitors (-): cytokine (mixture of proinflammatory cytokines, interferon-gamma, interleukin-1beta, tumor necrosis factor-alpha); proinflammatory cytokine (treatment of cholangiocarcinoma KKU-100 cells with cytokines (interferon-gamma, interleukin-1beta and tumor necrosis factor-alpha) suppresses NAT1 activity, reducing the Vmax without affecting the Km); S-nitroso-glutathione (treatment of cholangiocarcinoma KKU-100 cells S-nitroso-glutathione results in reduced NAT1 activity as early as 2 h, and the suppression persists for 48 h)
KM: 0.0028 mM for p-Aminobenzoic acid (control); 0.0028 mM for p-Aminobenzoic acid (using control cholangiocarcinoma KKU-100 cells without cytokine administration, Vmax: 211.2 pmol/min/mg); 0.0033 mM for p-Aminobenzoic acid (cytokine mixture); 0.0033 mM for p-Aminobenzoic acid (using control cholangiocarcinoma KKU-100 cells after treatment with the mixture of inflammatory cytokines for 48 h, Vmax: 135.7 pmol/min/mg. A significant decrease in Vmax is shown but without affecting Km, implying a change in the amount of enzyme but not in its affinity)
Specific activity: 0.054 µmol/min/mg (cytokine mixture, 2.5 microM p-aminobenzoic acid); 0.097 µmol/min/mg (cytokine mixture, 7.5 microM p-aminobenzoic acid); 0.108 µmol/min/mg (control, 2.5 microM p-aminobenzoic acid); 0.124 µmol/min/mg (cytokine mixture, 40 microM p-aminobenzoic acid); 0.146 µmol/min/mg (control, 7.5 microM p-aminobenzoic acid); 0.2 µmol/min/mg (control, 40 microM p-aminobenzoic acid)
Source tissue: cholangiocarcinoma cell (cytokine treatment and S-nitroso-glutathione treatment of cholangiocarcinoma KKU-100 cells induces a decreased NAT1 mRNA expression); KKU-100 cell
pH optimum: 7.5 (assay at); 7.5 (activity assay)
Application: medicine (the findings show that inflammation can supress NAT1, a key cellular defense enzyme, such a suppression may be implicated in drug toxicity and cancer risk)
Names used: arylamine N-acetyltransferase 1; NAT1

So, M.; Hvastkovs, E.G.; Bajrami, B.; Schenkman, J.B.; Rusling, J.F. Electrochemical genotoxicity screening for arylamines bioactivated by N-acetyltransferase (2008), Anal. Chem., 80, 1192-1200.
Organisms: Columba livia
Substrates and products: 4-nitrophenyl acetate + 2-aminofluorene -> 4-nitrophenol + N-acetyl-2-aminofluorene
Source tissue: commercial preparation; liver
Application: analysis (development and evaluation of genotoxicity screening sensors measuring DNA damage from metabolsim of arylamines and based on ultrathin films containing DNA and N-acetyltransferase on pyrolytic graphite electrodes. N-acetyltransferase in the film catalyzes the conversion of the arylamine 2-aminofluorene to 2-acetylaminofluorene by acetyl coenzyme A-dependent N-acetylation. DNA damage is measured subsequently using ctaalytic voltammetric oxidation with Ru(bpy)32+)

Takubo, K.; Tsuchiya, H.; Kurimasa, A.; Arnesen, T.; Ryoke, K.; Shiota, G. Involvement of N-acetyltransferase human in the cytotoxic activity of 5-fluorouracil (2009), Anticancer Drugs, 20, 668-675.
Organisms: Homo sapiens
Function: physiological function (knockdown of N-acetyltransferase by siRNA results in downregulation of thymidylate synthase mRNA expression and induced apoptosis. N-acetyltransferase overexpression facilitates cell proliferation independent of the presence of 5-fluorouracil)
Expression: down-regulated (5-fluorouracil decreases N-acetyltransferase expression)
Source tissue: HEp-2 cell

Erickson, R.P.; McQueen, C.A.; Chau, B.; Gokhale, V.; Uchiyama, M.; Toyoda, A.; Ejima, F.; Maho, N.; Sakaki, Y.; Gondo, Y. An N-ethyl-N-nitrosourea-induced mutation in N-acetyltransferase 1 in mice (2008), Biochem. Biophys. Res. Commun., 370, 285-288.
Organisms: Mus musculus
Protein: isoform NAT1
Source tissue: liver
Variants: I95T (in liver of homozygous animals, 90% reduction in activity with substrate isoniazid)

Zhang, N.; Walters, K.J. Insights into how protein dynamics affects arylamine N-acetyltransferase catalysis (2009), Biochem. Biophys. Res. Commun., 385, 395-401.
Organisms: Mesocricetus auratus
Crystal structure: the regions spanning N177-L180 and D285-F288, possess inherent motions on the nanosecond time scale. The latter segment becomes more restricted in its motions upon substrate binding. Data suggest that NAT acetylation may protect the enzyme from ubiquitination

Tiang, J.M.; Butcher, N.J.; Minchin, R.F. Small molecule inhibition of arylamine N-Acetyltransferase Type I inhibits proliferation and invasiveness of MDA-MB-231 breast cancer cells (2010), Biochem. Biophys. Res. Commun., 393, 95-100.
Organisms: Homo sapiens
Inhibitors (-): (5Z)-5-(2-hydroxybenzylidene)-2-thioxo-1,3-thiazolidin-4-one (i.e. Rhod-o-hp. Significant reduction of cell growth by increasing the percent of MDA-MB-231 cells in G2/M phase of the cell cycle, and reduction of the ability of cells to grow in soft agar)
Function: physiological function (knock-down of enzyme by lentiviral shRNA reduces the invasion potential of MDA-MB-231 cells. Enzymic activity may be important in breast cancer growth and metastasis)
Source tissue: MDA-MB-231 cell
Application: medicine (knock-down of enzymeby lentiviral shRNA reduces the invasion potential of MDA-MB-231 cells. Enzymic activity may be important in breast cancer growth and metastasis)

Russell, A.J.; Westwood, I.M.; Crawford, M.H.; Robinson, J.; Kawamura, A.; Redfield, C.; Laurieri, N.; Lowe, E.D.; Davies, S.G.; Sim, E. Selective small molecule inhibitors of the potential breast cancer marker, human arylamine N-acetyltransferase 1, and its murine homologue, mouse arylamine N-acetyltransferase 2 (2009), Bioorg. Med. Chem., 17, 905-918.
Organisms: Homo sapiens
Protein: isozyme NAT1
Substrates and products: acetyl-CoA + 4-aminobenzoic acid -> CoA + 4-(acetylamino)benzoic acid
Inhibitors (-): (5Z)-3-amino-5-(3-hydroxy-2,4-diiodobenzylidene)-2-thioxo-1,3-thiazolidin-4-one (inhibition of both recombinant enzyme and native enzyme in ZR-75 cell lysate, competitive); (5Z)-5-(2-hydroxybenzylidene)-2-thioxo-1,3-thiazolidin-4-one (inhibition of both recombinant enzyme and native enzyme in ZR-75 cell lysate, competitive); (5Z)-5-(2-methylbenzylidene)-2-thioxo-1,3-thiazolidin-4-one (inhibition of both recombinant enzyme and native enzyme in ZR-75 cell lysate, competitive); (5Z)-5-(3,4-dichlorobenzylidene)-2-thioxo-1,3-thiazolidin-4-one (inhibition of both recombinant enzyme and native enzyme in ZR-75 cell lysate, competitive); (5Z)-5-(3-hydroxy-2,4-diiodobenzylidene)-2-thioxo-1,3-thiazolidin-4-one (inhibition of both recombinant enzyme and native enzyme in ZR-75 cell lysate, competitive); (5Z)-5-(3-hydroxybenzylidene)-2-thioxo-1,3-thiazolidin-4-one (inhibition of both recombinant enzyme and native enzyme in ZR-75 cell lysate, competitive); (5Z)-5-(4-chlorobenzylidene)-2-thioxo-1,3-thiazolidin-4-one (inhibition of both recombinant enzyme and native enzyme in ZR-75 cell lysate, competitive)
IC50: 0.0006 mM for (5Z)-5-(3-hydroxybenzylidene)-2-thioxo-1,3-thiazolidin-4-one (pH 8.0, 25°C); 0.0011 mM for (5Z)-5-(2-hydroxybenzylidene)-2-thioxo-1,3-thiazolidin-4-one (pH 8.0, 25°C); 0.0011 mM for (5Z)-3-amino-5-(3-hydroxy-2,4-diiodobenzylidene)-2-thioxo-1,3-thiazolidin-4-one (pH 8.0, 25°C); 0.0018 mM for (5Z)-5-(3-hydroxy-2,4-diiodobenzylidene)-2-thioxo-1,3-thiazolidin-4-one (pH 8.0, 25°C); 0.0034 mM for (5Z)-5-(3,4-dichlorobenzylidene)-2-thioxo-1,3-thiazolidin-4-one (pH 8.0, 25°C); 0.0039 mM for (5Z)-5-(2-methylbenzylidene)-2-thioxo-1,3-thiazolidin-4-one (pH 8.0, 25°C); 0.0047 mM for (5Z)-5-(4-chlorobenzylidene)-2-thioxo-1,3-thiazolidin-4-one (pH 8.0, 25°C)
Source tissue: ZR-75 cell

Mitchell, D.J.; Minchin, R.F. E. coli nitroreductase/CB1954 gene-directed enzyme prodrug therapy: role of arylamine N-acetlytransferase 2 (2008), Cancer Gene Ther., 15, 758-764.
Organisms: Homo sapiens
Application: medicine (co-expression of Escherichia coli nitroreductase and arylamine N-acetyltransferase NAT2 in SKOV3 cells decreases the IC50 value of prodrug CB1954, i.e. 5-(aziridin-1-yl)-2,4-dinitrobenzamide, 16fold. The significantly decreased bystander effect may provide a greater clinical response at therapeutic concentrations of CB1954)

Guilhen, A.C.; Bufalo, N.E.; Morari, E.C.; Leite, J.L.; Assumpcao, L.V.; Tincani, A.J.; Ward, L.S. Role of the N-acetyltransferase 2 detoxification system in thyroid cancer susceptibility (2009), Clin. Cancer Res., 15, 406-412.
Organisms: Homo sapiens
Application: medicine (presence of *12A and the absence of *12B, *13, *14B, *14D, *6A, and *7A NAT2 haplotypes are risk factors for differentiated thyroid cancer. The inheritance of a rapid acetylation phenotype doubles the risk for a papillary carcinoma. No relationship between genotypes and clinical, pathologic, or laboratory features of patients or between genotypes and outcome)

Walraven, J.M.; Trent, J.O.; Hein, D.W. Structure-function analyses of single nucleotide polymorphisms in human N-acetyltransferase 1 (2008), Drug Metab. Rev., 40, 169-184.
Organisms: Homo sapiens
Protein: NAT2 (P11245) (isoform NAT2)
Variants: D122N single nucleotide polymorphism, evaluation of functional effect based on crystal strucutre, PDB 2PFR; E167K single nucleotide polymorphism, evaluation of functional effect based on crystal strucutre, PDB 2PFR. Reduction in maximum activity; G286E single nucleotide polymorphism, evaluation of functional effect based on crystal strucutre, PDB 2PFR. Reduction in maximum activity; I114T single nucleotide polymorphism, evaluation of functional effect based on crystal strucutre, PDB 2PFR. Reduction in both N- and O-acetyltransferase catalytic activitiy; K268R single nucleotide polymorphism, evaluation of functional effect based on crystal strucutre, PDB 2PFR; K282T single nucleotide polymorphism, evaluation of functional effect based on crystal strucutre, PDB 2PFR; L137F single nucleotide polymorphism, evaluation of functional effect based on crystal strucutre, PDB 2PFR; Q145P single nucleotide polymorphism, evaluation of functional effect based on crystal strucutre, PDB 2PFR. Reduction in both N- and O-acetyltransferase catalytic activitiy; R197Q single nucleotide polymorphism, evaluation of functional effect based on crystal strucutre, PDB 2PFR. Reduction in both N- and O-acetyltransferase catalytic activitiy. Reduction in maximum activity; R64Q single nucleotide polymorphism, evaluation of functional effect based on crystal strucutre, PDB 2PFR. Reduction in both N- and O-acetyltransferase catalytic activitiy; R64W single nucleotide polymorphism, evaluation of functional effect based on crystal strucutre, PDB 2PFR. Reduction in both N- and O-acetyltransferase catalytic activitiy

Zhou, X.; Zhang, N.; Liu, L.; Walters, K.J.; Hanna, P.E.; Wagner, C.R. Probing the catalytic potential of the hamster arylamine N-acetyltransferase 2 catalytic triad by site-directed mutagenesis of the proximal conserved residue, Tyr190 (2009), FEBS J., 276, 6928-6941.
Organisms: Mesocricetus auratus
Reaction and mechanism: acetyl-CoA + an arylamine = CoA + an N-acetylarylamine (residue Y190 is critical for maximizing the acetylation rate of NAT2 and the transacetylation rate of substrate p-aminobenzoic acid. Y190 also plays an important role in determining the pKa of the active site Cys during acetylation, as well as the pH versus the rate profile for transacetylation)
Substrates and products: 4-nitrophenyl acetate + 4-aminobenzoic acid -> 4-nitrophenol + N-acetyl-4-aminobenzoic acid; 4-nitrophenyl acetate + anisidine -> 4-nitrophenol + N-acetyl-anisidine; 4-nitrophenyl acetate + N-(4-aminobenzoyl)-L-glutamate -> 4-nitrophenol + N-(4-acetylaminobenzoyl)-L-glutamate; acetyl-CoA + 4-aminobenzoic acid -> CoA + N-acetyl-4-aminobenzoic acid; acetyl-CoA + 4-nitroaniline -> CoA + N-acetyl-4-nitroaniline
KM: 2.8 mM for 4-nitrophenyl acetate (mutant Y190A, pH 7.0, 25°C); 3.5 mM for 4-nitrophenyl acetate (mutant Y190F, pH 7.0, 25°C); 4.1 mM for 4-nitrophenyl acetate (mutant Y190I, pH 7.0, 25°C); 9 mM for 4-nitrophenyl acetate (wild-type, pH 7.0, 25°C)
kcat: 0.25 s-1 for 4-nitroaniline (mutant Y190A, pH 7.0, 25°C); 0.31 s-1 for 4-nitroaniline (mutant Y190F, pH 7.0, 25°C); 0.6 s-1 for 4-nitroaniline (wild-type, pH 7.0, 25°C); 0.89 s-1 for 4-nitroaniline (mutant Y190I, pH 7.0, 25°C); 2-8 s-1 for anisidine (mutant Y190A, pH 7.0, 25°C); 8 s-1 for 4-Aminobenzoic acid (cosubstrate acetyl-CoA, mutant Y190A, pH 7.0, 25°C); 15 s-1 for 4-nitrophenyl acetate (mutant Y190A, pH 7.0, 25°C); 16 s-1 for 4-aminobenzoyl glutamic acid (mutant Y190A, pH 7.0, 25°C); 38 s-1 for 4-Aminobenzoic acid (cosubstrate 4-nitrophenyl acetate, mutant Y190A, pH 7.0, 25°C); 57 s-1 for 4-nitrophenyl acetate (mutant Y190I, pH 7.0, 25°C); 58 s-1 for 4-Aminobenzoic acid (cosubstrate acetyl-CoA, mutant Y190I, pH 7.0, 25°C); 60 s-1 for 4-Aminobenzoic acid (cosubstrate 4-nitrophenyl acetate, mutant Y190I, pH 7.0, 25°C); 77 s-1 for 4-aminobenzoyl glutamic acid (mutant Y190I, pH 7.0, 25°C); 85 s-1 for anisidine (mutant Y190I, pH 7.0, 25°C); 86 s-1 for 4-aminobenzoyl glutamic acid (mutant Y190F, pH 7.0, 25°C); 120 s-1 for 4-aminobenzoyl glutamic acid (wild-type, pH 7.0, 25°C); 189 s-1 for 4-Aminobenzoic acid (cosubstrate acetyl-CoA, mutant Y190F, pH 7.0, 25°C); 200 s-1 for 4-Aminobenzoic acid (cosubstrate acetyl-CoA, wild-type, pH 7.0, 25°C); 260 s-1 for anisidine (wild-type, pH 7.0, 25°C); 279 s-1 for 4-nitrophenyl acetate (mutant Y190F, pH 7.0, 25°C); 288 s-1 for anisidine (mutant Y190F, pH 7.0, 25°C); 393 s-1 for 4-Aminobenzoic acid (cosubstrate 4-nitrophenyl acetate, mutant Y190F, pH 7.0, 25°C); 620 s-1 for 4-Aminobenzoic acid (cosubstrate 4-nitrophenyl acetate, wild-type, pH 7.0, 25°C); 1301 s-1 for 4-nitrophenyl acetate (wild-type, pH 7.0, 25°C)
Variants: Y190A (no significant alteration in the overall fold of the protein); Y190F (no significant alteration in the overall fold of the protein); Y190I (no significant alteration in the overall fold of the protein)

Erickson, R.; Cao, W.; Acuna, D.; Strnatka, D.; Hunter, R.; Chau, B.; Wakefield, L.; Sim, E.; Mcqueen, C. Confirmation of the role of N-acetyltransferase 2 in teratogen-induced cleft palate using transgenics and knockouts (2008), Mol. Reprod. Dev., 75, 1071-1076.
Organisms: Homo sapiens, Mus musculus
Function: physiological function (increasing acetylation by introduction of the human NAT1 transgene is protective against sporadic dilantin-induced orofacial clefting defects in the mouse A/J strain) [Homo sapiens]; physiological function (knockout of NAT2 significantly decreases teratogen-induced orofacial clefting in the A/J strain, but not in the C57BL/6J strain) [Mus musculus]
Application: medicine (increasing acetylation by introduction of the human NAT1 transgene is protective against sporadic dilantin-induced orofacial clefting defects in the mouse A/J strain) [Homo sapiens]; medicine (knockout of NAT2 significantly decreases teratogen-induced orofacial clefting in the A/J strain, but not in the C57BL/6J strain) [Mus musculus]

Fullam, E.; Kawamura, A.; Wilkinson, H.; Abuhammad, A.; Westwood, I.; Sim, E. Comparison of the arylamine N-acetyltransferase from Mycobacterium marinum and Mycobacterium tuberculosis (2009), Protein J., 28, 281-293.
Organisms: Mycobacterium marinum, Mycobacterium tuberculosis
Substrates and products: acetyl-CoA + 2-aminofluorene -> CoA + N-acetyl-2-aminofluorene [Mycobacterium tuberculosis]; acetyl-CoA + 2-aminofluorene -> CoA + N-acetyl-2-aminofluorene (mutant Y71F, 128% of wild-type activity, mutant M209T, 62% of wild-type activity) [Mycobacterium marinum]; acetyl-CoA + 3,4-dichloroaniline -> CoA + N-acetyl-3,4-dichloroaniline [Mycobacterium tuberculosis]; acetyl-CoA + 3,4-dichloroaniline -> CoA + N-acetyl-3,4-dichloroaniline (mutant Y71F, 194% of wild-type activity, mutant M209T, 88% of wild-type activity) [Mycobacterium marinum]; acetyl-CoA + 4-aminosalicylic acid -> CoA + N-acetyl-4-aminosalicylic acid [Mycobacterium tuberculosis]; acetyl-CoA + 4-aminosalicylic acid -> CoA + N-acetyl-4-aminosalicylic acid (mutant Y71F, 17% of wild-type activity, mutant M209T, 128% of wild-type activity) [Mycobacterium marinum]; acetyl-CoA + 4-anisidine -> CoA + N-acetyl-4-anisidine [Mycobacterium tuberculosis]; acetyl-CoA + 4-anisidine -> CoA + N-acetyl-4-anisidine (mutant Y71F, 860% of wild-type activity, mutant M209T, 673% of wild-type activity) [Mycobacterium marinum]; acetyl-CoA + 4-chloroaniline -> CoA + N-acetyl-4-chloroaniline [Mycobacterium tuberculosis]; acetyl-CoA + 4-chloroaniline -> CoA + N-acetyl-4-chloroaniline (mutant Y71F, 174% of wild-type activity, mutant M209T, 122% of wild-type activity) [Mycobacterium marinum]; acetyl-CoA + 4-iodoaniline -> CoA + N-acetyl-4-iodoaniline [Mycobacterium tuberculosis]; acetyl-CoA + 4-iodoaniline -> CoA + N-acetyl-4-iodoaniline (mutant Y71F, 196% of wild-type activity, mutant M209T, 83% of wild-type activity) [Mycobacterium marinum]; acetyl-CoA + 5-aminosalicylic acid -> CoA + N-acetyl-5-aminosalicylic acid [Mycobacterium tuberculosis]; acetyl-CoA + 5-aminosalicylic acid -> CoA + N-acetyl-5-aminosalicylic acid (mutant Y71F, 147% of wild-type activity, mutant M209T, 21% of wild-type activity) [Mycobacterium marinum]; acetyl-CoA + isoniazid -> CoA + N-acetylisoniazid [Mycobacterium tuberculosis]; acetyl-CoA + isoniazid -> CoA + N-acetylisoniazid (mutant Y71F, 102% of wild-type activity, mutant M209T, 229% of wild-type activity) [Mycobacterium marinum]
KM: 0.07 mM for acetyl-CoA (chimeric enzyme, replacement of the third domain of Mycobacterium tuberculosis enzyme with that from Mycobacterium marinum, pH 8.0, 28°C) [Mycobacterium tuberculosis, Mycobacterium marinum]; 0.158 mM for acetyl-CoA (wild-type, pH 8.0, 28°C) [Mycobacterium marinum]; 0.181 mM for acetyl-CoA (chimeric enzyme, replacement of the third domain of Mycobacterium marinum enzyme with that from Mycobacterium tuberculosis, pH 8.0, 28°C) [Mycobacterium tuberculosis, Mycobacterium marinum]; 1 mM for 5-aminosalicylic acid (wild-type, pH 8.0, 28°C) [Mycobacterium tuberculosis]; 1.2 mM for 5-aminosalicylic acid (chimeric enzyme, replacement of the third domain of Mycobacterium marinum enzyme with that from Mycobacterium tuberculosis, pH 8.0, 28°C) [Mycobacterium tuberculosis, Mycobacterium marinum]; 1.2 mM for 5-aminosalicylic acid (chimeric enzyme, replacement of the third domain of Mycobacterium tuberculosis enzyme with that from Mycobacterium marinum, pH 8.0, 28°C) [Mycobacterium tuberculosis, Mycobacterium marinum]; 1.7 mM for 5-aminosalicylic acid (wild-type, pH 8.0, 28°C) [Mycobacterium marinum]; 1.8 mM for 4-anisidine (chimeric enzyme, replacement of the third domain of Mycobacterium marinum enzyme with that from Mycobacterium tuberculosis, pH 8.0, 28°C) [Mycobacterium tuberculosis, Mycobacterium marinum]; 2.3 mM for 4-anisidine (chimeric enzyme, replacement of the third domain of Mycobacterium tuberculosis enzyme with that from Mycobacterium marinum, pH 8.0, 28°C) [Mycobacterium tuberculosis, Mycobacterium marinum]; 3.7 mM for 4-anisidine (wild-type, pH 8.0, 28°C) [Mycobacterium marinum]; 4.7 mM for isoniazid (chimeric enzyme, replacement of the third domain of Mycobacterium tuberculosis enzyme with that from Mycobacterium marinum, pH 8.0, 28°C) [Mycobacterium tuberculosis, Mycobacterium marinum]; 6.1 mM for isoniazid (chimeric enzyme, replacement of the third domain of Mycobacterium marinum enzyme with that from Mycobacterium tuberculosis, pH 8.0, 28°C) [Mycobacterium tuberculosis, Mycobacterium marinum]; 6.2 mM for isoniazid (wild-type, pH 8.0, 28°C) [Mycobacterium marinum]; 560 mM for acetyl-CoA (wild-type, pH 8.0, 28°C) [Mycobacterium tuberculosis]
kcat: 0.0017 s-1 for 5-aminosalicylic acid (wild-type, pH 8.0, 28°C) [Mycobacterium tuberculosis]; 0.1 s-1 for isoniazid (chimeric enzyme, replacement of the third domain of Mycobacterium tuberculosis enzyme with that from Mycobacterium marinum, pH 8.0, 28°C) [Mycobacterium tuberculosis, Mycobacterium marinum]; 0.3 s-1 for isoniazid (chimeric enzyme, replacement of the third domain of Mycobacterium marinum enzyme with that from Mycobacterium tuberculosis, pH 8.0, 28°C) [Mycobacterium tuberculosis, Mycobacterium marinum]; 0.3 s-1 for 4-anisidine (chimeric enzyme, replacement of the third domain of Mycobacterium marinum enzyme with that from Mycobacterium tuberculosis, pH 8.0, 28°C) [Mycobacterium tuberculosis, Mycobacterium marinum]; 0.6 s-1 for 4-anisidine (chimeric enzyme, replacement of the third domain of Mycobacterium tuberculosis enzyme with that from Mycobacterium marinum, pH 8.0, 28°C) [Mycobacterium tuberculosis, Mycobacterium marinum]; 1.7 s-1 for isoniazid (wild-type, pH 8.0, 28°C) [Mycobacterium marinum]; 1.8 s-1 for 5-aminosalicylic acid (chimeric enzyme, replacement of the third domain of Mycobacterium marinum enzyme with that from Mycobacterium tuberculosis, pH 8.0, 28°C) [Mycobacterium tuberculosis, Mycobacterium marinum]; 1.8 s-1 for 5-aminosalicylic acid (chimeric enzyme, replacement of the third domain of Mycobacterium tuberculosis enzyme with that from Mycobacterium marinum, pH 8.0, 28°C) [Mycobacterium tuberculosis, Mycobacterium marinum]; 5.2 s-1 for 5-aminosalicylic acid (wild-type, pH 8.0, 28°C) [Mycobacterium marinum]; 5.2 s-1 for 4-anisidine (wild-type, pH 8.0, 28°C) [Mycobacterium marinum]
kcat/KM: 0.009 mM-1 s-1 for isoniazid (chimeric enzyme, replacement of the third domain of Mycobacterium marinum enzyme with that from Mycobacterium tuberculosis, pH 8.0, 28°C) [Mycobacterium tuberculosis, Mycobacterium marinum]; 0.018 mM-1 s-1 for 5-aminosalicylic acid (wild-type, pH 8.0, 28°C) [Mycobacterium tuberculosis]; 0.121 mM-1 s-1 for isoniazid (chimeric enzyme, replacement of the third domain of Mycobacterium tuberculosis enzyme with that from Mycobacterium marinum, pH 8.0, 28°C) [Mycobacterium tuberculosis, Mycobacterium marinum]; 0.166 mM-1 s-1 for 4-anisidine (chimeric enzyme, replacement of the third domain of Mycobacterium marinum enzyme with that from Mycobacterium tuberculosis, pH 8.0, 28°C) [Mycobacterium tuberculosis]; 0.166 mM-1 s-1 for anisidine (chimeric enzyme, replacement of the third domain of Mycobacterium marinum enzyme with that from Mycobacterium tuberculosis, pH 8.0, 28°C) [Mycobacterium marinum]; 0.26 mM-1 s-1 for 4-anisidine (chimeric enzyme, replacement of the third domain of Mycobacterium tuberculosis enzyme with that from Mycobacterium marinum, pH 8.0, 28°C) [Mycobacterium tuberculosis]; 0.26 mM-1 s-1 for anisidine (chimeric enzyme, replacement of the third domain of Mycobacterium tuberculosis enzyme with that from Mycobacterium marinum, pH 8.0, 28°C) [Mycobacterium marinum]; 0.274 mM-1 s-1 for isoniazid (wild-type, pH 8.0, 28°C) [Mycobacterium marinum]; 1.405 mM-1 s-1 for anisidine (wild-type, pH 8.0, 28°C) [Mycobacterium marinum]; 1.5 mM-1 s-1 for 5-aminosalicylic acid (chimeric enzyme, replacement of the third domain of Mycobacterium marinum enzyme with that from Mycobacterium tuberculosis, pH 8.0, 28°C) [Mycobacterium tuberculosis, Mycobacterium marinum]; 1.5 mM-1 s-1 for 5-aminosalicylic acid (chimeric enzyme, replacement of the third domain of Mycobacterium tuberculosis enzyme with that from Mycobacterium marinum, pH 8.0, 28°C) [Mycobacterium tuberculosis, Mycobacterium marinum]; 3.058 mM-1 s-1 for 5-aminosalicylic acid (wild-type, pH 8.0, 28°C) [Mycobacterium marinum]
Variants: M209T (replacement of residue M209 with the corresponding residue from Mycobacterium tuberculosis enzyme. Activities against several substrates similar to wild-type, with similar overall trends) [Mycobacterium marinum]; replacement of the third domain of Mycobacterium marinum enzyme with that from Mycobacterium tuberculosis and vice versa [Mycobacterium tuberculosis, Mycobacterium marinum]; Y71F (replacement of residue Y71 with the corresponding residue from Mycobacterium tuberculosis enzyme. Activities against several substrates similar to wild-type, with similar overall trends) [Mycobacterium marinum]